Malonyl-CoA:3,4-dichloroaniline N-malonyltransferase
KEGG reaction R04050

## Equation
Malonyl-CoA + 3,4-Dichloroaniline <=> CoA + N-(3,4-Dichlorophenyl)-malonamate

## Compounds
CoA (C00010, C21H36N7O16P3S)
Malonyl-CoA (C00083, C24H38N7O19P3S)
3,4-Dichloroaniline (C02791, C6H5Cl2N)
N-(3,4-Dichlorophenyl)-malonamate (C04205, C9H7Cl2NO3)

## Substrate-product pairs
CoA / Malonyl-CoA (RC00004)
3,4-Dichloroaniline / N-(3,4-Dichlorophenyl)-malonamate (RC00416)

## Enzymes
3,4-dichloroaniline N-malonyltransferase (EC 2.3.1.114)

## Cross-references
RHEA: 21063
